# Nucleotide Sugars Metabolism (SMP0000010, PW000031)

Organism: Homo sapiens
Category: Metabolite Pathway / Metabolic

## Description
Nucleotide sugars are defined as any nucleotide in which the distal phosphoric residue of a nucleoside 5'-diphosphate is in glycosidic linkage with a monosaccharide or monosaccharide derivative. There are nine sugar nucleotides and they can be classified depending on the type of the nucleoside forming them: UDP-Glc, UDP-Gal, UDP-GlcNAc, UDP-GlcUA, UDP- Xyl, GDP-Man, GDP-Fuc and CMP-NeuNAc. Turning back now to the pathway in question, namely the nucleotide sugar metabolism pathway, it should be noted that the nucleotide sugars play an important role. Indeed, they are donors of certain important residues of sugar which are vital to glycosylation and by extension tot the production of polysaccharides. This process produces the substrates for glycosyltransferases. These sugars have several additional roles. For example, nucleotide sugars serve a vital purpose as the intermediates in interconversions of nucleotide sugars that result in the creation and activation of certain sugars necessary in the glycosylation reaction in certain organisms. Moreover, the process of glycosylation is attributed mostly (though not entirely) to the endoplasmic reticulum/golgi apparatus. Logically then, due to the important role of nucleotide sugars in glycosylation, a plethora of transporters exist which displace the sugars from their point of production, the cytoplasm, to where they are needed. In the case, the endoplasmic reticulum and golgi apparatus.

## Reactions and transport
1. Adenosine triphosphate + D-Galactose => Galactose 1-phosphate + Adenosine diphosphate; catalyst: Galactokinase (GALK1); EC 2.7.1.6; in Cytoplasm
2. α-D-Glucose + Adenosine triphosphate => Glucose 6-phosphate + Adenosine diphosphate; catalyst: Glucokinase (GCK); EC 2.7.1.2; in Cytoplasm
3. Galactose 1-phosphate + Uridine diphosphate glucose <=> Glucose 1-phosphate + Uridine diphosphategalactose; catalyst: UDP-glucose 4-epimerase (GALE); in Cytoplasm
4. Glucose 1-phosphate + Uridine diphosphategalactose <=> Galactose 1-phosphate + Uridine diphosphate glucose; catalyst: Galactose-1-phosphate uridylyltransferase (GALT); EC 2.7.7.12; in Cytoplasm
5. Water + 2 NAD + Uridine diphosphate glucose => Uridine diphosphate glucuronic acid + 2 NADH; catalyst: UDP-glucose 6-dehydrogenase (UGDH); EC 1.1.1.22; in Cytoplasm
6. Uridine diphosphate glucuronic acid => Carbon dioxide + UDP-D-Xylose; catalyst: UDP-glucuronic acid decarboxylase 1 (UXS1); EC 4.1.1.35; in Golgi apparatus
7. Uridine triphosphate + Glucose 1-phosphate => Uridine diphosphate glucose + Pyrophosphate; catalyst: UTP--glucose-1-phosphate uridylyltransferase (UGP2); EC 2.7.7.9; in Cytoplasm
8. Glucose 1-phosphate <=> Glucose 6-phosphate; catalyst: Phosphoglucomutase-1 (PGM1); EC 5.4.2.2; in Cytoplasm

## Linked pathways
Galactose Metabolism (SMP0000043) via D-Galactose; Glycolysis (SMP0000040) via α-D-Glucose; Gluconeogenesis (SMP0000128) via α-D-Glucose

## Proteins
UDP-glucose 4-epimerase (GALE, Q14376); UDP-glucose 6-dehydrogenase (UGDH, O60701); UTP--glucose-1-phosphate uridylyltransferase (UGP2, Q16851); Galactose-1-phosphate uridylyltransferase (GALT, P07902); Galactokinase (GALK1, P51570); Phosphoglucomutase-1 (PGM1, P36871); Glucokinase (GCK, P35557); UDP-glucuronic acid decarboxylase 1 (UXS1, Q8NBZ7)

## Metabolites
Adenosine diphosphate; Adenosine triphosphate; Carbon dioxide; D-Galactose; Galactose 1-phosphate; Glucose 1-phosphate; Glucose 6-phosphate; NAD; NADH; Pyrophosphate; UDP-D-Xylose; Uridine diphosphate glucose; Uridine diphosphate glucuronic acid; Uridine diphosphategalactose; Uridine triphosphate; Water; α-D-Glucose

## References
PMID 1354840, PMID 1871135, PMID 1511800, PMID 1530890, PMID 14702039, PMID 16710414